myosuppressin receptor
KEGG ortholog K26203
Symbol: MsR

Functional classification
* KEGG Orthology (KO) > Brite Hierarchies > Protein families: signaling and cellular processes > G protein-coupled receptors
* G protein-coupled receptors > Rhodopsin family > Peptide > Neuropeptide receptors

Genes in model organisms
* Drosophila melanogaster (fruit fly): MsR2, MsR1
* Caenorhabditis elegans (nematode): dmsr-7

Cross-references
* GO: 0035013
* TC: 9.A.14

References
* Egerod K et al. Molecular cloning and functional expression of the first two specific insect myosuppressin receptors. Proc Natl Acad Sci U S A 100:9808-13 (2003) PMID:12907701
